A biosynthetic gene cluster
Organism: Micromonospora sp. (NCBI taxon 1876)
Biosynthetic class: PKS
Locus: MN296090.1, positions 1-57787. Evidence linking the locus to the compound: Gene expression correlated with compound production
Annotation: completeness unknown, quality questionable.

Genes, in cluster order
QIJ31495.1 (350 aa, + strand): SgdA5. predicted role: biosynthetic, additional; domains PCMT
QIJ31496.1 (189 aa, + strand): SgdU21
QIJ31497.1 (190 aa, + strand): SgdU20
QIJ31498.1 (399 aa, - strand): Sgd17. domain order PKS_KR
QIJ31499.1 (421 aa, - strand): SgdR3
QIJ31500.1 (463 aa, + strand): Sgd16
QIJ31501.1 (214 aa, + strand): Sgd15
QIJ31502.1 (286 aa, + strand): SgdU16. domain order Polyketide_cyc2
QIJ31503.1 (237 aa, + strand): SgdU8. predicted role: regulatory
QIJ31504.1 (155 aa, + strand): SgdX1
QIJ31505.1 (347 aa, + strand): Sgd14
QIJ31506.1 (417 aa, + strand): SgdE10. predicted role: biosynthetic, additional; domains p450
QIJ31507.1 (328 aa, + strand): SgdT5. predicted role: transport
QIJ31508.1 (282 aa, + strand): SgdT8. predicted role: transport
QIJ31509.1 (253 aa, + strand): SgdX2
QIJ31510.1 (438 aa, + strand): SgdX3
QIJ31511.1 (122 aa, - strand): SgdE14
QIJ31512.1 (236 aa, - strand): SgdX4
QIJ31513.1 (295 aa, + strand): SgdO6. predicted role: biosynthetic, additional; domains PCMT
QIJ31514.1 (437 aa, + strand): Sgd19. predicted role: biosynthetic, additional; domains p450
QIJ31515.1 (249 aa, - strand): SgdR7. predicted role: regulatory
QIJ31516.1 (627 aa, - strand): SgdR2. predicted role: regulatory
QIJ31517.1 (341 aa, + strand): SgdX5. predicted role: other
QIJ31518.1 (353 aa, + strand): SgdU15
QIJ31519.1 (626 aa, + strand): SgdU14
QIJ31520.1 (313 aa, + strand): SgdT3
QIJ31521.1 (1901 aa, + strand): SgdE8. predicted role: biosynthetic; domain order PKS_KS(Enediyne-KS) - PKS_AT - PKS_KR - PKS_DH
QIJ31522.1 (152 aa, + strand): SgdE7
QIJ31523.1 (224 aa, + strand): SgdS6. predicted role: biosynthetic, additional; domains 2-Hacid_dh_C
QIJ31524.1 (308 aa, + strand): SgdU6
QIJ31525.1 (407 aa, + strand): Ctg1_35. predicted role: transport

References: PMID 31922407, doi:10.1021/jacs.9b10086

This cluster makes sungeidine C, sungeidine B, sungeidine D, sungeidine H and 4 more (MIBiG BGC0002545).

Compounds
sungeidine C: C30H23NO5S, 509.1297 Da; SMILES CC1=CC(=O)[C@H]2C3=CC=CC=C3C(=O)[C@@H]1[C@@H]2CNC1=CC=C2C(=O)SC3=C2C1=CC1=C3[C@@H](O)[C@H](O)C=C1; structure evidence: Mass spectrometry [doi:10.1021/jacs.9b10086]; database ids npatlas:NPA032986
sungeidine B: C30H21NO3S, 475.1242 Da; SMILES CC1=CC(=O)[C@H]2C3=CC=CC=C3[C@H]3[C@@H]1[C@@H]2CN3C1=CC=C2C(=O)SC3=C2C1=CC1=CC=C(O)C=C31; structure evidence: Mass spectrometry [doi:10.1021/jacs.9b10086]; database ids npatlas:NPA032985
sungeidine D: C30H23NO6S, 525.1246 Da; SMILES CC1=CC(=O)[C@@]2(O)C3=CC=CC=C3C(=O)[C@@H]1[C@@H]2CNC1=CC=C2C(=O)SC3=C2C1=CC1=C3[C@@H](O)[C@H](O)C=C1; structure evidence: Mass spectrometry [doi:10.1021/jacs.9b10086]; database ids npatlas:NPA032987
sungeidine H: C30H21NO5S, 507.1140 Da; SMILES CC1=CC(=O)[C@@]2(O)C3=CC=CC4=C3[C@H]3[C@@H]1[C@@H]2CN3C1=C2C4=C3C=C[C@@H](O)[C@H](O)C3=C3SC(=O)C(=C32)C=C1; structure evidence: Mass spectrometry [doi:10.1021/jacs.9b10086]; database ids npatlas:NPA032991
sungeidine A: C30H19NO3S, 473.1086 Da; SMILES CC1=CC(=O)[C@H]2C3=CC=CC4=C3[C@H]3[C@@H]1[C@@H]2CN3C1=C2C4=C3C=CC(O)=CC3=C3SC(=O)C(=C32)C=C1; structure evidence: Mass spectrometry [doi:10.1021/jacs.9b10086]; database ids npatlas:NPA032984
sungeidine E: C30H19NO3S, 493.1348 Da; SMILES CC1=CC(=O)[C@H]2C3=CC=CC=C3[C@H]3[C@@H]1[C@@H]2CN3C1=CC=C2C(=O)SC3=C2C1=CC1=C3[C@@H](O)[C@H](O)C=C1; structure evidence: Mass spectrometry [doi:10.1021/jacs.9b10086]; database ids npatlas:NPA032988
sungeidine F: C30H21NO4S, 491.1191 Da; SMILES CC1=CC(=O)[C@H]2C3=CC=CC4=C3[C@H]3[C@@H]1[C@@H]2CN3C1=C2C4=C3C=C[C@@H](O)[C@H](O)C3=C3SC(=O)C(=C32)C=C1; structure evidence: Mass spectrometry [doi:10.1021/jacs.9b10086]; database ids npatlas:NPA032989
sungeidine G: C30H21NO5S, 507.1140 Da; SMILES CC1=CC(=O)[C@H]2C3=C(O)C=CC4=C3[C@H]3[C@@H]1[C@@H]2CN3C1=C2C4=C3C=C[C@@H](O)[C@H](O)C3=C3SC(=O)C(=C32)C=C1; structure evidence: Mass spectrometry [doi:10.1021/jacs.9b10086]; database ids npatlas:NPA032990